Reaction: H(+) (MNXM1) [side 1] + ADP (MNXM40333) [side 1] + actinorhodin intermediate (MNXM491054) [side 2] + phosphate (MNXM9) [side 1] = ATP (MNXM3) [side 1] + actinorhodin intermediate (MNXM491054) [side 1] + H2O (WATER) [side 1]
Mass and charge balanced. Transport between compartments.
Compounds:
- H(+) (MNXM1; mnx:PROTON), H, charge 1, SMILES [H+]
- ADP (MNXM40333; chebi:456216), C10H12N5O10P2, charge -3, SMILES NC1=NC=NC2=C1N=CN2[C@@H]1O[C@H](COP(=O)([O-])OP(=O)([O-])[O-])[C@@H](O)[C@H]1O
- actinorhodin intermediate (MNXM491054; seedM:cpd26553), C32H24O12, charge -2, SMILES C[C@H]1O[C@H](CC(=O)[O-])CC2=C1C(=O)C1=C(O)C(C3=C(O)C4=C(C=C3)C(=O)C3=C(C4=O)[C@@H](C)O[C@H](CC(=O)[O-])C3)=CC=C1C2=O
- phosphate (MNXM9; chebi:43474), HO4P, charge -2, SMILES [H]OP(=O)([O-])[O-]
- ATP (MNXM3; chebi:30616), C10H12N5O13P3, charge -4, SMILES NC1=NC=NC2=C1N=CN2[C@@H]1O[C@H](COP(=O)([O-])OP(=O)([O-])OP(=O)([O-])[O-])[C@@H](O)[C@H]1O
- H2O (WATER; mnx:WATER), H2O, charge 0, SMILES [H]O[H]

The same reaction in each source database:
- ModelSEED: H2O [inside] + ATP [inside] + actinorhodin intermediate [inside] = ADP [inside] + Phosphate [inside] + H+ [inside] + actinorhodin intermediate [outside]

Names: xenobiotic-transporting ATPase; 3.6.3.44-RXN.ce.metaexp.CPD1A0-6119_CPD1A0-6119; ATP phosphohydrolase (steroid-exporting); ATP phosphohydrolase (xenobiotic-exporting); MDR protein; P-glycoprotein; PDR protein; multidrug-resistance protein; pleiotropic-drug-resistance protein; steroid-transporting ATPase
EC numbers: 3.6.3.44 (Transferred entry: 7.6.2.2)
Source identifiers: ModelSEED rxn18883
MetaNetX MNXR175185
